EC 2.7.7.60: 2-C-methyl-D-erythritol 4-phosphate cytidylyltransferase (BRENDA) (part 1 of 3)
BRENDA pathways: isoprenoid biosynthesis
KEGG pathways: Biosynthesis of secondary metabolites; Terpenoid backbone biosynthesis
MetaCyc pathways: methylerythritol phosphate pathway I; methylerythritol phosphate pathway II

Protein in Escherichia coli: studied in [Cane 2001, Richard 2001, Kemp 2001, Kuzuyama 2000, Kemp 2003, Bernal 2005, Zhao 2003, Illarionova 2006]; ispD (Q46893) [Rohdich 2000, Gabrielsen 2004, Richard 2004, Haymond 2018, Jin 2016]; DH5alpha [Rohdich 1999]
Reaction and mechanism in Escherichia coli: CTP + 2-C-methyl-D-erythritol 4-phosphate = diphosphate + 4-(cytidine 5'-diphospho)-2-C-methyl-D-erythritol (cytidyltransferase family. Active substrate site consists of a glycine-rich loop spanning Pro13-Arg20. Three-dimensional structure of enzyme is figured out) [Richard 2001]; CTP + 2-C-methyl-D-erythritol 4-phosphate = diphosphate + 4-(cytidine 5'-diphospho)-2-C-methyl-D-erythritol (ordered sequential mechanism) [Richard 2004]; CTP + 2-C-methyl-D-erythritol 4-phosphate = diphosphate + 4-(cytidine 5'-diphospho)-2-C-methyl-D-erythritol (IspD of Escherichia coli (EcIspD) follows stereochemical principles underlying the catalysis mechanism) [Jin 2016]
Natural substrates and products in Escherichia coli: CTP + 2-C-methyl-D-erythritol-4-phosphate -> diphosphate + 4-(cytidine 5'-diphospho)-2-C-methyl-D-erythritol (part of mevalonate-indpendent pathway for isoprenoid biosynthesis) [Cane 2001, Richard 2001, Kemp 2001, Kuzuyama 2000]; CTP + 2-C-methyl-D-erythritol-4-phosphate -> diphosphate + 4-(cytidine 5'-diphospho)-2-C-methyl-D-erythritol (third step of biosynthesis) [Richard 2001, Kemp 2001]; CTP + 2-C-methyl-D-erythritol-4-phosphate -> diphosphate + 4-(cytidine 5'-diphospho)-2-C-methyl-D-erythritol (product: intermediate in the deoxyxylulose pathway of isoprenoid biosynthesis) [Rohdich 1999]; CTP + 2-C-methyl-D-erythritol 4-phosphate -> diphosphate + 4-(cytidine 5'-diphospho)-2-C-methyl-D-erythritol (essential enzyme in he mevalonate-independent pathway of isoprenoid biosynthesis) [Gabrielsen 2004]; CTP + 2-C-methyl-D-erythritol 4-phosphate -> diphosphate + 4-(cytidine 5'-diphospho)-2-C-methyl-D-erythritol (essential enzyme in the mevalonate-independent pathway of isoprenoid biosynthesis) [Kemp 2003, Bernal 2005, Richard 2004]; CTP + 2-C-methyl-D-erythritol 4-phosphate -> diphosphate + 4-(cytidine 5'-diphospho)-2-C-methyl-D-erythritol [Haymond 2018, Jin 2016]
Substrates and products in Escherichia coli: CTP + 2-C-methyl-D-erythritol 4-phosphate -> diphosphate + 4-(cytidine 5'-diphospho)-2-C-methyl-D-erythritol [Cane 2001, Richard 2001, Kuzuyama 2000, Gabrielsen 2004, Kemp 2003, Bernal 2005, Richard 2004]; CTP + 2-C-methyl-D-erythritol 4-phosphate <=> diphosphate + 4-(cytidine 5'-diphospho)-2-C-methyl-D-erythritol [Rohdich 2000]; lipoate-protein ligase attaches octanoate to the dehydrogenase subunit and sulfur insertion protein LipA then converts octanoate to lipoate. LipA acts on both octanoate and octanoyl-proteins [Zhao 2003]
Metals and ions in Escherichia coli: Mg2+ (essential for activity) [Richard 2001]; Mg2+ [Rohdich 2000, Richard 2004]; Co2+ (catalytically active with) [Rohdich 1999]; Mg2+ (catalytically active with) [Rohdich 1999]; Mn2+ (catalytically active with) [Rohdich 1999]; Cu2+, Ni2+, Ca2+, Fe2+ or Zn2+ do not serve as cofactor [Rohdich 1999]; Mg2+ (required) [Haymond 2018, Jin 2016]
Inhibitors (-) in Escherichia coli: CTP (substrate inhibition) [Richard 2004]; fosmidomycin [Haymond 2018]; MMV008138 [Haymond 2018]; high-throughput screening to identify inhibitors of MEP cytidylyltransferase (IspD) [Haymond 2018]
Ki in Escherichia coli: 19.6 mM for CTP (wild type enzyme, pH 6.5, 23°C) [Richard 2004]
KM in Escherichia coli: 0.032 mM for 2-C-methyl-D-erythritol-4-phosphate [Cane 2001]; 0.003 mM for CTP [Rohdich 2000]; 0.131 mM for 4-(cytidine 5'-diphospho)-2-C-methyl-D-erythritol [Rohdich 2000]; 0.00314 mM for 2-C-methyl-D-erythritol-4-phosphate [Rohdich 1999]; 0.131 mM for CTP [Rohdich 1999]; 0.061 mM for CTP (pH 7.5, 30°C) [Bernal 2005]; 0.061 mM for 2-C-methyl-D-erythritol 4-phosphate (pH 7.5, 30°C) [Bernal 2005]; 0.31 mM for 2-C-methyl-D-erythritol 4-phosphate (R20K mutant enzyme, pH 6.5, 23°C) [Richard 2004]; 0.37 mM for 2-C-methyl-D-erythritol 4-phosphate (wild type enzyme, pH 6.5, 23°C) [Richard 2004]; 0.74 mM for 2-C-methyl-D-erythritol 4-phosphate (R19K mutant enzyme, pH 6.5, 23°C) [Richard 2004]; 0.76 mM for CTP (wild type enzyme, pH 6.5, 23°C) [Richard 2004]; 0.85 mM for CTP (R19K mutant enzyme, pH 6.5, 23°C) [Richard 2004]; 1.1 mM for CTP (K27S mutant enzyme, pH 6.5, 23°C) [Richard 2004]; 1.4 mM for CTP (D106E mutant enzyme, pH 6.5, 23°C) [Richard 2004]; 2 mM for CTP (T140V mutant enzyme, pH 6.5, 23°C) [Richard 2004]; 2.8 mM for CTP (R19A mutant enzyme, pH 6.5, 23°C) [Richard 2004]; 2.98 mM for 2-C-methyl-D-erythritol 4-phosphate (R19A mutant enzyme, pH 6.5, 23°C) [Richard 2004]; 3 mM for 2-C-methyl-D-erythritol 4-phosphate (K27S mutant enzyme, pH 6.5, 23°C) [Richard 2004]; 3 mM for CTP (R109A mutant enzyme, pH 6.5, 23°C) [Richard 2004]; 3.28 mM for 2-C-methyl-D-erythritol 4-phosphate (R20A mutant enzyme, pH 6.5, 23°C) [Richard 2004]; 3.7 mM for CTP (R20K mutant enzyme, pH 6.5, 23°C) [Richard 2004]; 6.6 mM for CTP (R20A mutant enzyme, pH 6.5, 23°C) [Richard 2004]; 15.5 mM for 2-C-methyl-D-erythritol 4-phosphate (D106E mutant enzyme, pH 6.5, 23°C) [Richard 2004]; 49 mM for 2-C-methyl-D-erythritol 4-phosphate (T140V mutant enzyme, pH 6.5, 23°C) [Richard 2004]; 131.5 mM for 2-C-methyl-D-erythritol 4-phosphate (R109A mutant enzyme, pH 6.5, 23°C) [Richard 2004]; kinetic analysis [Jin 2016]; 0.2309 mM for CTP (recombinant detagged enzyme, pH 8.0, 30°C) [Jin 2016]; 0.2915 mM for 2-C-methyl-D-erythritol 4-phosphate (recombinant detagged enzyme, pH 8.0, 30°C) [Jin 2016]
kcat in Escherichia coli: 16.8 s-1 for 2-C-methyl-D-erythritol-4-phosphate [Cane 2001]; 9 s-1 for CTP (per subunit) [Rohdich 2000]; 0.26 s-1 for CTP (R109A mutant enzyme, pH 6.5, 23°C) [Richard 2004]; 0.4 s-1 for 2-C-methyl-D-erythritol 4-phosphate (R109A mutant enzyme, pH 6.5, 23°C) [Richard 2004]; 0.75 s-1 for 2-C-methyl-D-erythritol 4-phosphate (K27S mutant enzyme, pH 6.5, 23°C) [Richard 2004]; 0.9 s-1 for 2-C-methyl-D-erythritol 4-phosphate (D106E mutant enzyme, pH 6.5, 23°C) [Richard 2004]; 0.93 s-1 for CTP (D106E mutant enzyme, pH 6.5, 23°C) [Richard 2004]; 1.8 s-1 for CTP (T140V mutant enzyme, pH 6.5, 23°C) [Richard 2004]; 2.05 s-1 for CTP (K27S mutant enzyme, pH 6.5, 23°C) [Richard 2004]; 4 s-1 for 2-C-methyl-D-erythritol 4-phosphate (T140V mutant enzyme, pH 6.5, 23°C) [Richard 2004]; 21.4 s-1 for 2-C-methyl-D-erythritol 4-phosphate (R20K mutant enzyme, pH 6.5, 23°C) [Richard 2004]; 27.5 s-1 for CTP (R19A mutant enzyme, pH 6.5, 23°C) [Richard 2004]; 36.8 s-1 for 2-C-methyl-D-erythritol 4-phosphate (R19A mutant enzyme, pH 6.5, 23°C) [Richard 2004]; 40.2 s-1 for CTP (R20A mutant enzyme, pH 6.5, 23°C) [Richard 2004]; 46.4 s-1 for CTP (R19K mutant enzyme, pH 6.5, 23°C) [Richard 2004]; 47.2 s-1 for 2-C-methyl-D-erythritol 4-phosphate (R19K mutant enzyme, pH 6.5, 23°C) [Richard 2004]; 48.4 s-1 for 2-C-methyl-D-erythritol 4-phosphate (wild type enzyme, pH 6.5, 23°C) [Richard 2004]; 52.7 s-1 for 2-C-methyl-D-erythritol 4-phosphate (R20A mutant enzyme, pH 6.5, 23°C) [Richard 2004]; 53.6 s-1 for CTP (R20K mutant enzyme, pH 6.5, 23°C) [Richard 2004]; 54.1 s-1 for CTP (wild type enzyme, pH 6.5, 23°C) [Richard 2004]; 38.45 s-1 for 2-C-methyl-D-erythritol 4-phosphate (recombinant detagged enzyme, pH 8.0, 30°C) [Jin 2016]; 79.5 s-1 for CTP (recombinant detagged enzyme, pH 8.0, 30°C) [Jin 2016]
kcat/KM in Escherichia coli: 131.9 mM-1 s-1 for 2-C-methyl-D-erythritol 4-phosphate (recombinant detagged enzyme, pH 8.0, 30°C) [Jin 2016]; 344.3 mM-1 s-1 for CTP (recombinant detagged enzyme, pH 8.0, 30°C) [Jin 2016]
Specific activity in Escherichia coli: 23 µmol/min/mg (pure protein) [Rohdich 1999]
Function in Escherichia coli: metabolism (the MEP cytidylyltransferase, or IspD catalyzes the second committed step of the methyl erythritol phosphate (MEP) pathway. The MEP pathway is essential for the production of isoprenoids) [Haymond 2018]; physiological function (2-C-methyl-D-erythritol 4-phosphate cytidyltransferase (IspD) is an essential enzyme in the mevalonate-independent pathway of isoprenoid biosynthesis. This enzyme catalyzes 2-C-methyl-derythritol 4-phosphate (MEP) and cytosine triphosphate (CTP) to 4-diphosphocytidyl-2-C-methyl-derythritol (CDPME) and diphosphate) [Jin 2016]
Variants in Escherichia coli: K213S (effective turnover rate is ca. 0.4% of the rate of wild type, retains capacity to form product with significantly reduced efficiency) [Richard 2001]; K27A (amino acid plays an essential role in catalysis because the effective turnover rate is ca. 0.025% of the rate of wild type enzyme) [Richard 2001]; K27S (amino acid plays an essential role in catalysis because the effective turnover rate is ca. 0.025% of the rate of wild type enzyme) [Richard 2001]; mutants have been constructed that contain a defect in the pathway to convert 2-C-methyl-D-erythritol 4-phosphate in the unknown product, several genes are cloned to complement the defect of these blocked mutants [Kuzuyama 2000]; D106A (no activity in crude cell free extract) [Richard 2004]; D106E (strongly reduced but detectable activity) [Richard 2004]; D106N (no activity in crude cell free extract) [Richard 2004]; K214S (no activity in crude cell free extract) [Richard 2004]; K27A (no activity in crude cell free extract) [Richard 2004]; K27S (strongly reduced but detectable activity) [Richard 2004]; R109A (strongly reduced but detectable activity) [Richard 2004]; R19A (no effect on activity) [Richard 2004]; R19K (no effect on activity) [Richard 2004]; R20A (no effect on activity) [Richard 2004]; R20K (reduced activity) [Richard 2004]; T140V (strongly reduced but detectable activity) [Richard 2004]; T165V (no activity in crude cell free extract) [Richard 2004]
Subunits in Escherichia coli: dimer (homodimer) [Richard 2001, Kemp 2001, Rohdich 1999]; dimer (each subunit contains a globular core domain with an alpha/beta sturcture and and one smaller subdomain) [Richard 2001]; dimer (2 * 25700) [Kemp 2001]; x * 25737 is predicted from sequence of c DNA [Rohdich 2000]; dimer (2 * 26000, SDS-PAGE) [Rohdich 1999]; dimer (2 * 25700, crystal structure analysis) [Kemp 2003]; x * 26000, SDS-PAGE [Bernal 2005]; dimer (crystal structure analysis) [Richard 2004]
Molecular weight in Escherichia coli: 25700 Da (2 * 25700) [Kemp 2001]; 25737 Da (x * 25737 is predicted from sequence of c DNA) [Rohdich 2000]; 26000 Da (2 * 26000, SDS-PAGE) [Rohdich 1999]; 50000 Da (gel filtration) [Rohdich 1999]; 25700 Da (2 * 25700, crystal structure analysis) [Kemp 2003]; 26000 Da (x * 26000, SDS-PAGE) [Bernal 2005]
pH optimum in Escherichia coli: 8 (assay at) [Richard 2001, Rohdich 2000, Kuzuyama 2000, Rohdich 1999, Jin 2016]; 8.3 [Rohdich 1999]; 8.2 (assay at) [Haymond 2018]
Temperature optimum in Escherichia coli: 25 °C (assay at) [Richard 2001]; 37 °C [Rohdich 2000, Kuzuyama 2000, Rohdich 1999]; 37 °C (assay at) [Haymond 2018]; 30 °C (assay at) [Jin 2016]
Crystal structure in Escherichia coli: vapor diffusion method at 4°C in hanging drops, crystals belong to space group C2 [Richard 2001]; hanging-drop vapour-diffusion using paoyethylene glycol as precipitant, elongated tetragonal prismatic crystals of 0.1 * 0.1 * 0.5 mm, space group P41212 [Kemp 2001]; hanging drop vapor diffusion method [Gabrielsen 2004]; vapor diffusion method [Kemp 2003]
Cloning in Escherichia coli: expressed in Escherichia coli BL21(DE3) [Richard 2001, Kemp 2001]; overexpression of several genes that could complement the defect of the mutants [Kuzuyama 2000]; hyperexpression in Escherichia coli XL1-Blue [Rohdich 1999]; expressed as His-tag fusion protein in Escherichia coli M15 [Bernal 2005]; expressed as His-tag fusion protein in Escherichia coli BL21(DE3) [Richard 2004]; gene ispD, recombinant expression of His-tagged enzyme in Escherichia coli strain BL21 Codon Plus (DE3)-RIL [Haymond 2018]; gene ispD, recombinant expression of C-terminally His6-tagged enzyme in Escherichia coli strain BL21(DE3) [Jin 2016]
Purification in Escherichia coli: Ni2+-nitrilotriacetic acid column [Richard 2001]; metal-chelating Hitrap clumn preloaded with Ni2+, Q-Sepharose anion-exchange chromatography to remove previously added thrombin [Kemp 2001]; Sepharose Q FF column, Phenyl Sepharose, Cibacron blue 3GA column, Red Sepharose CL-6B column, Source 15 Q column [Rohdich 1999]; recombinant enzyme using His-tag [Bernal 2005]; recombinant protein using His-tag [Richard 2004]; recombinant His-tagged enzyme from Escherichia coli strain BL21 Codon Plus (DE3)-RIL by metal affinity chromatography and ultrafiltration [Haymond 2018]; recombinant C-terminally His6-tagged enzyme from Escherichia coli strain BL21(DE3) by nickel affinity chromatography, the His tag is removed by thrombin enzyme, and followed by anion exchange chromatography and gel filtration, to 99% homogeneity [Jin 2016]
Application in Escherichia coli: drug development (due to the absence of the pathway in mammals enzyme provides a potential target for new antibiotics) [Kemp 2003, Bernal 2005]; biotechnology (high-throughput methods for the screening of 2C-methyl-D-erythritol synthase IspC protein, 4-diphosphocytidyl-2C-methyl-D-erythritol synthase IspD protein, 4-diphosphocytidyl-2Cmethyl-D-erythritol kinase IspE protein, and 2C-methyl-D-erythritol 2,4-cyclodiphosphate synthase IspF protein, against large compound libraries. Assays use up to three auxiliary enzymes monitored at 340 and all robust) [Illarionova 2006]; drug development (the methyl erythritol phosphate (MEP) pathway, including enzyme MEP cytidylyltransferase (IspD), represents an attractive series of targets for antibiotic design, considering each enzyme of the pathway is both essential and has no human homologues) [Haymond 2018]
Names used in Escherichia coli: diphosphocytidyl-methylerythritol synthetase [Kemp 2001]; IspD [Gabrielsen 2004, Richard 2004, Haymond 2018, Jin 2016]; YgbP [Richard 2004]; LipA [Zhao 2003]; EcIspD [Haymond 2018, Jin 2016]; MEP cytidylyltransferase [Haymond 2018]; 2-C-methyl-D-erythritol-4-phosphate cytidyltransferase [Jin 2016]; CDPME synthetase [Jin 2016]

Protein in Plasmodium falciparum: studied in [Richard 2001]; PF3D7_0106900 (Q8I273) [Imlay 2016, Ghavami 2018]; A0A024WEN0 [Chellapandi 2019]
Natural substrates and products in Plasmodium falciparum: CTP + 2-C-methyl-D-erythritol-4-phosphate -> diphosphate + 4-(cytidine 5'-diphospho)-2-C-methyl-D-erythritol [Richard 2001]; CTP + 2-C-methyl-D-erythritol 4-phosphate -> diphosphate + 4-(cytidine 5'-diphospho)-2-C-methyl-D-erythritol [Imlay 2016, Ghavami 2018, Chellapandi 2019]
Substrates and products in Plasmodium falciparum: the fluorimetric assay directly measures diphosphate [Ghavami 2018]; substrate molecular docking study, binding site mapping and analysis [Chellapandi 2019]
Metals and ions in Plasmodium falciparum: Mg2+ (required) [Imlay 2016, Ghavami 2018, Chellapandi 2019]
Inhibitors (-) in Plasmodium falciparum: (2,4-dichloro-phenyl)-2,3,4,9-tetrahydro-1H-pyrido[3,4-b]indol-2-ium-3-carboxylate (MMV008138, PfIspD is the sole intracellular target of MMV008138, target-based resistance. IspD binding mode analysis, overview. 1R,3S-MMV008138 directly inhibits purified recombinant Plasmodium falciparum IspD (PfIspD), competitively with its CTP substrate. The metabolic effects of 1R,3S-MMV008138 are specific to MEP pathway inhibition, 1R,3S-MMV008138 inhibits malaria parasite growth as a consequence of MEP pathway inhibition. 1R,3S-MMV008138 is also active against Plasmodium vivax but not against bacterial IspD homologues) [Imlay 2016]; the PfISPD genetic locus is refractory to disruption in malaria parasites, providing independent genetic validation for efforts targeting this enzyme. Phosphonic acid antibiotic fosmidomycin is a substrate mimic and inhibitor of DXR.13 The inhibition of downstream enzyme IspD is also metabolically apparent in fosmidomycin-treated cells, although IspD homologues are not directly inhibited by fosmidomycin in vitro [Imlay 2016]; (1R,3S)-1-(2,3,4-trifluorophenyl)-2,3,4,9-tetrahydro-1H-pyrido[3,4-b]indole-3-carboxylic acid [Ghavami 2018]; (1R,3S)-1-(2,4-dibromophenyl)-2,3,4,9-tetrahydro-1H-pyrido[3,4-b]indole-3-carboxylic acid [Ghavami 2018]; (1R,3S)-1-(2,4-dichlorophenyl)-2,3,4,9-tetrahydro-1H-pyrido[3,4-b]indole-3-carboxamide [Ghavami 2018]; (1R,3S)-1-(2,4-dichlorophenyl)-2,3,4,9-tetrahydro-1H-pyrido[3,4-b]indole-3-carboxylic acid [Ghavami 2018]; (1R,3S)-1-(2,4-dichlorophenyl)-N,N-dimethyl-2,3,4,9-tetrahydro-1H-pyrido[3,4-b]indole-3-carboxamide (about 5% inhibition at 0.001 mM) [Ghavami 2018]; (1R,3S)-1-(2,4-dichlorophenyl)-N-ethyl-2,3,4,9-tetrahydro-1H-pyrido[3,4-b]indole-3-carboxamide [Ghavami 2018]; (1R,3S)-1-(2,4-dichlorophenyl)-N-methyl-2,3,4,9-tetrahydro-1H-pyrido[3,4-b]indole-3-carboxamide [Ghavami 2018]; (1R,3S)-1-(2,4-difluorophenyl)-2,3,4,9-tetrahydro-1H-pyrido[3,4-b]indole-3-carboxylic acid [Ghavami 2018]; (1R,3S)-1-(2-bromo-4,5-difluorophenyl)-2,3,4,9-tetrahydro-1H-pyrido[3,4-b]indole-3-carboxylic acid [Ghavami 2018]; (1R,3S)-1-(2-bromo-4-chlorophenyl)-2,3,4,9-tetrahydro-1H-pyrido[3,4-b]indole-3-carboxylic acid [Ghavami 2018]; (1R,3S)-1-(2-bromo-4-chlorophenyl)-N-methyl-2,3,4,9-tetrahydro-1H-pyrido[3,4-b]indole-3-carboxamide [Ghavami 2018]; (1R,3S)-1-(2-bromo-4-iodophenyl)-2,3,4,9-tetrahydro-1H-pyrido[3,4-b]indole-3-carboxylic acid [Ghavami 2018]; (1R,3S)-1-(2-chloro-4-fluorophenyl)-2,3,4,9-tetrahydro-1H-pyrido[3,4-b]indole-3-carboxylic acid [Ghavami 2018]
Inhibitors (-) in Plasmodium falciparum: (1R,3S)-1-(2-chloro-4-fluorophenyl)-N-methyl-2,3,4,9-tetrahydro-1H-pyrido[3,4-b]indole-3-carboxamide [Ghavami 2018]; (1R,3S)-1-(2-chloro-4-hydroxyphenyl)-2,3,4,9-tetrahydro-1H-pyrido[3,4-b]indole-3-carboxylic acid [Ghavami 2018]; (1R,3S)-1-(2-chloro-4-methoxyphenyl)-2,3,4,9-tetrahydro-1H-pyrido[3,4-b]indole-3-carboxylic acid [Ghavami 2018]; (1R,3S)-1-(2-chloro-4-methylphenyl)-2,3,4,9-tetrahydro-1H-pyrido[3,4-b]indole-3-carboxylic acid [Ghavami 2018]; (1R,3S)-1-(2-chloro-4-methylphenyl)-N-methyl-2,3,4,9-tetrahydro-1H-pyrido[3,4-b]indole-3-carboxamide [Ghavami 2018]; (1R,3S)-1-(2-chlorophenyl)-2,3,4,9-tetrahydro-1H-pyrido[3,4-b]indole-3-carboxylic acid [Ghavami 2018]; (1R,3S)-1-(2-fluoro-4-iodophenyl)-2,3,4,9-tetrahydro-1H-pyrido[3,4-b]indole-3-carboxylic acid [Ghavami 2018]; (1R,3S)-1-(3,4-dimethoxyphenyl)-2,3,4,9-tetrahydro-1H-pyrido[3,4-b]indole-3-carboxylic acid [Ghavami 2018]; (1R,3S)-1-(3-chloropyridin-4-yl)-2,3,4,9-tetrahydro-1H-pyrido[3,4-b]indole-3-carboxylic acid [Ghavami 2018]; (1R,3S)-1-(4-bromo-2-chlorophenyl)-2,3,4,9-tetrahydro-1H-pyrido[3,4-b]indole-3-carboxylic acid [Ghavami 2018]; (1R,3S)-1-(4-bromo-2-chlorophenyl)-N-methyl-2,3,4,9-tetrahydro-1H-pyrido[3,4-b]indole-3-carboxamide [Ghavami 2018]; (1R,3S)-1-(4-carboxy-2-chlorophenyl)-2,3,4,9-tetrahydro-1H-pyrido[3,4-b]indole-3-carboxylic acid [Ghavami 2018]; (1R,3S)-1-(4-chloro-2,6-difluorophenyl)-2,3,4,9-tetrahydro-1H-pyrido[3,4-b]indole-3-carboxylic acid [Ghavami 2018]; (1R,3S)-1-(4-chloro-2-fluorophenyl)-2,3,4,9-tetrahydro-1H-pyrido[3,4-b]indole-3-carboxylic acid [Ghavami 2018]; (1R,3S)-1-(4-chloro-2-methoxyphenyl)-2,3,4,9-tetrahydro-1H-pyrido[3,4-b]indole-3-carboxylic acid [Ghavami 2018]; (1R,3S)-1-(4-chloro-2-methylphenyl)-2,3,4,9-tetrahydro-1H-pyrido[3,4-b]indole-3-carboxylic acid [Ghavami 2018]; (1R,3S)-1-(4-chlorophenyl)-1-methyl-2,3,4,9-tetrahydro-1H-pyrido[3,4-b]indole-3-carboxylic acid [Ghavami 2018]; (1R,3S)-1-(4-chlorophenyl)-2,3,4,9-tetrahydro-1H-pyrido[3,4-b]indole-3-carboxylic acid [Ghavami 2018]; (1R,3S)-1-(4-fluoro-2-iodophenyl)-2,3,4,9-tetrahydro-1H-pyrido[3,4-b]indole-3-carboxylic acid [Ghavami 2018]; (1R,3S)-1-methyl-1-phenyl-2,3,4,9-tetrahydro-1H-pyrido[3,4-b]indole-3-carboxylic acid [Ghavami 2018]; (1R,3S)-1-phenyl-2,3,4,9-tetrahydro-1H-pyrido[3,4-b]indole-3-carboxylic acid [Ghavami 2018]; (1R,3S)-1-[(2,4-dichlorophenyl)methyl]-2,3,4,9-tetrahydro-1H-pyrido[3,4-b]indole-3-carboxylic acid [Ghavami 2018]; (1R,3S)-1-[2,4-bis(dimethoxymethyl)phenyl]-2,3,4,9-tetrahydro-1H-pyrido[3,4-b]indole-3-carboxylic acid [Ghavami 2018]
Inhibitors (-) in Plasmodium falciparum: (1R,3S)-1-[2,4-bis(trifluoromethyl)phenyl]-2,3,4,9-tetrahydro-1H-pyrido[3,4-b]indole-3-carboxylic acid [Ghavami 2018]; (1R,3S)-1-[2,4-di(propan-2-yl)phenyl]-2,3,4,9-tetrahydro-1H-pyrido[3,4-b]indole-3-carboxylic acid [Ghavami 2018]; (1R,3S)-MMV008138 ((1R,3S)-MMV008138 targets the enzyme 2-C-methyl-D-erythritol 4-phosphate cytidylyltransferase (IspD) in the MEP pathway. The Malaria Box compound MMV008138 targets the apicoplast and that parasite growth inhibition by this compound can be reversed by supplementation of IPP. The compound inhibits Plasmodium falciparum Dd2 strain growth with an IC50 value of 250 nM) [Ghavami 2018]; (1S,3S)-1-(5-chlorothiophen-2-yl)-2,3,4,9-tetrahydro-1H-pyrido[3,4-b]indole-3-carboxylic acid [Ghavami 2018]; 1-(2,4-dichlorophenyl)-2,3,4,9-tetrahydro-1H-pyrido[3,4-b]indole (about 7% inhibition at 0.001 mM) [Ghavami 2018]; 1-[(1R,3S)-1-(2,4-dichlorophenyl)-2,3,4,9-tetrahydro-1H-pyrido[3,4-b]indol-3-yl]-2-hydroxyethan-1-one [Ghavami 2018]; fosmidomycin (about 4% inhibition at 0.01 mM) [Ghavami 2018]; inhibitor design and inhibition structure-activity relationships analysis, overview. In addition to (1R,3S)-configuration, potent growth inhibition requires 2',4'-disubstitution of the D-ring, featuring at least one electron-withdrawing substituent. Neither (1R,3S)-1-phenyl-2,3,4,9-tetrahydro-1H-pyrido[3,4-b]indole-3-carboxylic acid (bearing an unsubstituted phenyl ring) nor (1R,3S)-1-[2,4-di(propan-2-yl)phenyl]-2,3,4,9-tetrahydro-1H-pyrido[3,4-b]indole-3-carboxylic acid (bearing 2',4'-dimethyl substitution) inhibit Plasmodium falciparum growth at 0.01 mM. The 2'-chloro substituted analogue (1R,3S)-1-(2-chlorophenyl)-2,3,4,9-tetrahydro-1H-pyrido[3,4-b]indole-3-carboxylic acid shows weak growth inhibition, and (1R,3S)-1-(2-chloro-4-methylphenyl)-2,3,4,9-tetrahydro-1H-pyrido[3,4-b]indole-3-carboxylic acid (2'-chloro-4'-methyl substituted) nearly recapitulates the potency of (1R,3S)-MMV008138. The carboxy substituent at C3 of the C-ring also proves to be essential, replacement with CO2Me (3a) or H (11a) abrogates growth inhibition potency. But weak growth inhibition is restored with the first amide analogue (1R,3S)-1-(2,4-dichlorophenyl)-2,3,4,9-tetrahydro-1H-pyrido[3,4-b]indole-3-carboxamide, and methyl amide derivative (1R,3S)-1-(2,4-dichlorophenyl)-N-methyl-2,3,4,9-tetrahydro-1H-pyrido[3,4-b]indole-3-carboxamide proves equipotent to (1R,3S)-MMV008138. Not inhibitory: (1R,3S)-1-(3,4-dichlorophenyl)-2,3,4,9-tetrahydro-1H-pyrido[3,4-b]indole-3-carboxylic acid, methyl (1R,3S)-1-(2,4-dichlorophenyl)-2,3,4,9-tetrahydro-1H-pyrido[3,4-b]indole-3-carboxylate. [Ghavami 2018]
Inhibitors (-) in Plasmodium falciparum: (3-(acetylhydroxyamino)propyl)phosphonic acid (FR900098) [Chellapandi 2019]; fosmidomycin (3-[formyl(hydroxy)amino]propylphosphonic acid) [Chellapandi 2019]; inhibitor molecular docking study [Chellapandi 2019]
Ki in Plasmodium falciparum: 0.000007-0.000013 mM for (1R,3S)-MMV008138 (pH 7.4, 37°C) [Ghavami 2018]
IC50 in Plasmodium falciparum: 0.000047 mM for (2,4-dichloro-phenyl)-2,3,4,9-tetrahydro-1H-pyrido[3,4-b]indol-2-ium-3-carboxylate (recombinant wild-type enzyme, pH 7.0, 37°C) [Imlay 2016]; 0.0001 mM for (2,4-dichloro-phenyl)-2,3,4,9-tetrahydro-1H-pyrido[3,4-b]indol-2-ium-3-carboxylate (recombinant IspD mutant L244I, pH 7.0, 37°C) [Imlay 2016]; 0.00032 mM for (2,4-dichloro-phenyl)-2,3,4,9-tetrahydro-1H-pyrido[3,4-b]indol-2-ium-3-carboxylate (recombinant IspD mutant E688Q, pH 7.0, 37°C) [Imlay 2016]; 0.000021 mM for (1R,3S)-1-(4-bromo-2-chlorophenyl)-N-methyl-2,3,4,9-tetrahydro-1H-pyrido[3,4-b]indole-3-carboxamide (pH 7.4, 37°C) [Ghavami 2018]; 0.000031 mM for (1R,3S)-1-(2-bromo-4-chlorophenyl)-2,3,4,9-tetrahydro-1H-pyrido[3,4-b]indole-3-carboxylic acid (pH 7.4, 37°C) [Ghavami 2018]; 0.000031 mM for (1R,3S)-1-(2-bromo-4-chlorophenyl)-N-methyl-2,3,4,9-tetrahydro-1H-pyrido[3,4-b]indole-3-carboxamide (pH 7.4, 37°C) [Ghavami 2018]; 0.000034 mM for (1R,3S)-1-(4-bromo-2-chlorophenyl)-2,3,4,9-tetrahydro-1H-pyrido[3,4-b]indole-3-carboxylic acid (pH 7.4, 37°C) [Ghavami 2018]; 0.000044 mM for (1R,3S)-1-(2,4-dichlorophenyl)-2,3,4,9-tetrahydro-1H-pyrido[3,4-b]indole-3-carboxylic acid (pH 7.4, 37°C) [Ghavami 2018]; 0.000057 mM for (1R,3S)-1-(2,4-dichlorophenyl)-N-methyl-2,3,4,9-tetrahydro-1H-pyrido[3,4-b]indole-3-carboxamide (pH 7.4, 37°C) [Ghavami 2018]; 0.000082 mM for (1R,3S)-1-(2-chloro-4-methylphenyl)-2,3,4,9-tetrahydro-1H-pyrido[3,4-b]indole-3-carboxylic acid (pH 7.4, 37°C) [Ghavami 2018]; 0.000084 mM for (1R,3S)-1-(2,4-dibromophenyl)-2,3,4,9-tetrahydro-1H-pyrido[3,4-b]indole-3-carboxylic acid (pH 7.4, 37°C) [Ghavami 2018]; 0.0001 mM for (1R,3S)-1-(2-chloro-4-fluorophenyl)-2,3,4,9-tetrahydro-1H-pyrido[3,4-b]indole-3-carboxylic acid (pH 7.4, 37°C) [Ghavami 2018]; 0.00013 mM for (1R,3S)-1-(2-fluoro-4-iodophenyl)-2,3,4,9-tetrahydro-1H-pyrido[3,4-b]indole-3-carboxylic acid (pH 7.4, 37°C) [Ghavami 2018]; 0.00014 mM for (1R,3S)-1-(4-chloro-2-fluorophenyl)-2,3,4,9-tetrahydro-1H-pyrido[3,4-b]indole-3-carboxylic acid (pH 7.4, 37°C) [Ghavami 2018]; 0.00014 mM for (1R,3S)-1-(4-fluoro-2-iodophenyl)-2,3,4,9-tetrahydro-1H-pyrido[3,4-b]indole-3-carboxylic acid (pH 7.4, 37°C) [Ghavami 2018]; 0.00023 mM for (1R,3S)-1-(2,4-difluorophenyl)-2,3,4,9-tetrahydro-1H-pyrido[3,4-b]indole-3-carboxylic acid (pH 7.4, 37°C) [Ghavami 2018]; 0.00026 mM for (1R,3S)-1-(4-chloro-2-methylphenyl)-2,3,4,9-tetrahydro-1H-pyrido[3,4-b]indole-3-carboxylic acid (pH 7.4, 37°C) [Ghavami 2018]; 0.00028 mM for (1R,3S)-1-(2-chloro-4-fluorophenyl)-N-methyl-2,3,4,9-tetrahydro-1H-pyrido[3,4-b]indole-3-carboxamide (pH 7.4, 37°C) [Ghavami 2018]
IC50 in Plasmodium falciparum: 0.00036 mM for (1R,3S)-1-(2-chloro-4-methylphenyl)-N-methyl-2,3,4,9-tetrahydro-1H-pyrido[3,4-b]indole-3-carboxamide (pH 7.4, 37°C) [Ghavami 2018]; 0.00051 mM for (1R,3S)-1-(4-chlorophenyl)-2,3,4,9-tetrahydro-1H-pyrido[3,4-b]indole-3-carboxylic acid (pH 7.4, 37°C) [Ghavami 2018]; 0.001 mM for (1R,3S)-1-(2,4-dichlorophenyl)-2,3,4,9-tetrahydro-1H-pyrido[3,4-b]indole-3-carboxamide (pH 7.4, 37°C) [Ghavami 2018]; 0.001 mM for (1R,3S)-1-(2,4-dichlorophenyl)-N-ethyl-2,3,4,9-tetrahydro-1H-pyrido[3,4-b]indole-3-carboxamide (pH 7.4, 37°C) [Ghavami 2018]; 0.001 mM for (1R,3S)-1-(2-chlorophenyl)-2,3,4,9-tetrahydro-1H-pyrido[3,4-b]indole-3-carboxylic acid (pH 7.4, 37°C) [Ghavami 2018]; 0.001 mM for (1R,3S)-1-[2,4-di(propan-2-yl)phenyl]-2,3,4,9-tetrahydro-1H-pyrido[3,4-b]indole-3-carboxylic acid (pH 7.4, 37°C) [Ghavami 2018]; 0.005 mM for (1R,3S)-1-phenyl-2,3,4,9-tetrahydro-1H-pyrido[3,4-b]indole-3-carboxylic acid (pH 7.4, 37°C) [Ghavami 2018]; 0.005 mM for (1R,3S)-1-[2,4-bis(dimethoxymethyl)phenyl]-2,3,4,9-tetrahydro-1H-pyrido[3,4-b]indole-3-carboxylic acid (pH 7.4, 37°C) [Ghavami 2018]; 0.005 mM for (1R,3S)-1-[2,4-bis(trifluoromethyl)phenyl]-2,3,4,9-tetrahydro-1H-pyrido[3,4-b]indole-3-carboxylic acid (pH 7.4, 37°C) [Ghavami 2018]
KM in Plasmodium falciparum: 0.0093 mM for CTP (pH 7.4, 37°C) [Ghavami 2018]; 0.012 mM for 2-C-methyl-D-erythritol 4-phosphate (pH 7.4, 37°C) [Ghavami 2018]
kcat in Plasmodium falciparum: 7.6 s-1 for 2-C-methyl-D-erythritol 4-phosphate (pH 7.4, 37°C) [Ghavami 2018]; 11.7 s-1 for CTP (pH 7.4, 37°C) [Ghavami 2018]
kcat/KM in Plasmodium falciparum: 633.3 mM-1 s-1 for 2-C-methyl-D-erythritol 4-phosphate (pH 7.4, 37°C) [Ghavami 2018]; 1258.1 mM-1 s-1 for CTP (pH 7.4, 37°C) [Ghavami 2018]
Function in Plasmodium falciparum: malfunction (the inhibition of DXR (EC 1.1.1.267, MEP synthase) dramatically reduces IspD function in cells. Phosphonic acid antibiotic fosmidomycin is a substrate mimic and inhibitor of DXR.13 The inhibition of downstream enzyme IspD is also metabolically apparent in fosmidomycin-treated cells, although IspD homologues are not directly inhibited by fosmidomycin in vitro. 1R,3S-MMV008138-treated parasites supplemented with 0.2 mM isopentenyl diphosphate (IPP) are viable, but 1R,3S-MMV008138 treatment of such IPP-rescued cells still results in a significant reduction in methylerythritol cyclic diphosphate (MEcPP) levels, the most distal MEP metabolite detected) [Imlay 2016]; the Pf ISPD genetic locus is refractory to disruption in malaria parasites, providing independent genetic validation for efforts targeting this enzyme [Imlay 2016]; physiological function (enzyme IspD (MEP cytidyltransferase) catalyzes the cytidylation of MEP to cytidine diphosphate methylerythritol (CDP-ME)) [Imlay 2016]; physiological function (enzyme 2-C-methyl-D-erythritol 4-phosphate cytidylyltransferase (IspD) acts in the MEP pathway and converts MEP and cytidine triphosphate (CTP) to cytidine diphosphate methylerythritol (CDP-ME) and diphosphate) [Ghavami 2018]; evolution (structure, function and mechanism of Plasmodium IspD homologs from their evolutionary imprints, e.g. Theileria annulata. Structure-based phylogeny for PlIspD homologues, constructed by using the maximum likelihood algorithm with the Dayhoff model structure and structure motifs prediction and characterization of PlIspD homologues, overview) [Chellapandi 2019]
Localisation in Plasmodium falciparum: apicoplast [Chellapandi 2019]
Variants in Plasmodium falciparum: E688Q (site-directed mutagenesis, the mutant shows reduced sensitivity to inhibition by MMV008138 as compared to the wild-type enzyme) [Imlay 2016]; L244I (site-directed mutagenesis, the mutant shows reduced sensitivity to inhibition by MMV008138 as compared to the wild-type enzyme) [Imlay 2016]
pH optimum in Plasmodium falciparum: 7 (assay at) [Imlay 2016]; 7.4 (assay at) [Ghavami 2018]
Temperature optimum in Plasmodium falciparum: 37 °C (assay at) [Imlay 2016, Ghavami 2018]
Cloning in Plasmodium falciparum: gene ispD, recombinant expression of His-tagged wild-type and mutant enzymes in Escherichia coli [Imlay 2016]; gene ispD, located on chromosome 1, DNA and amino acid sequence determination and analysis, phylogenetic analysis [Chellapandi 2019]
Purification in Plasmodium falciparum: recombinant His-tagged wild-type and mutant enzymes from Escherichia coli by nickel affinity chromatography [Imlay 2016]
Application in Plasmodium falciparum: drug development (IspD is a druggable target for the development of additional antimalarial agents. 1R,3S-MMV008138 shows promise as a potential scaffold for target-based antimalarial drug development) [Imlay 2016]; drug development (PfIspD enzyme inhibitor MMV008138 does not target the human IspD, reinforcing MMV008138 as a prototype of a distinct class of species-selective IspD-targeting antimalarial agents) [Ghavami 2018]
Names used in Plasmodium falciparum: IspD [Imlay 2016, Ghavami 2018, Chellapandi 2019]; MEP cytidyltransferase [Imlay 2016]; PF3D7_0106900 (locus name) [Imlay 2016]; PfIspD [Imlay 2016]; Pf IspD [Ghavami 2018]; 2-C-methyl-D-erythritol 4-phosphate cytidylyltransferase [Chellapandi 2019]; PlIspD [Chellapandi 2019]

References:
[Cane 2001] Cane, D.E.; Chow, C.; Lillo, A.; Kang, I. Molecular cloning, expression and characterization of the first three genes in the mevalonate-independent isoprenoid pathway in Streptomyces coelicolor (2001), Bioorg. Med. Chem., 9, 1467-1477.
[Richard 2001] Richard, S.B.; Bowman, M.E.; Kwiatkowski, W.; Kang, L.; Chow, C.; Lillo, A.M.; Cane, D.E.; Noel, J.P. Structure of 4-diphosphocytidyl-2-C-methylerythritol synthetase involved in mevalonate-independent isoprenoid biosynthesis (2001), Nature Struct. Biol., 8, 641-648.
[Kemp 2001] Kemp, L.E.; Bond, C.S.; Hunter, W.N. Crystallization and preliminary x-ray diffraction studies of recombinant Escherichia coli 4-diphosphocytidyl-2-C-methyl-D-erythritol synthetase (2001), Acta Crystallogr. Sect. D, 57, 1189-1191.
[Rohdich 2000] Rohdich, F.; Wungsintaweekul, J.; Eisenreich, W.; Richter, G.; Schuhr, C.A.; Hecht, S.; Zenk, M.H.; Bacher, A. Biosynthesis of terpenoids: 4-diphosphocytidyl-2C-methyl-D-erythritol synthase of Arabidopsis thaliana (2000), Proc. Natl. Acad. Sci. USA, 97, 6451-6456.
[Kuzuyama 2000] Kuzuyama, T.; Takagi, M.; Kaneda, K.; Dairi, T.; Seto, H. Formation of 4-(cytidine 5'-diphospho)-2-C-methyl-D-erythritol from 2-C-methyl-D-erythritol 4-phosphate by 2-C-methyl-D-erythritol 4-phosphate cytidylyltransferase, a new enzyme in the nonmevalonate pathway (2000), Tetrahedron Lett., 41, 703-706.
[Rohdich 1999] Rohdich, F.; Wungsintaweekul, J.; Fellermeier, M.; Sagner, S.; Herz, S.; Kis, K.; Eisenreich, W.; Bacher, A.; Zenk, M.H. Cytidine 5'-triphosphate-dependent biosynthesis of isoprenoids: YgbP protein of Escherichia coli catalyzes the formation of 4-diphosphocytidyl-2-C-methylerythritol (1999), Proc. Natl. Acad. Sci. USA, 96, 11758-11763.
[Gabrielsen 2004] Gabrielsen, M.; Bond, C.S.; Hallyburton, I.; Hecht, S.; Bacher, A.; Eisenreich, W.; Rohdich, F.; Hunter, W.N. Hexameric assembly of the bifunctional methylerythritol 2,4-cyclodiphosphate synthase and protein-protein associations in the deoxy-xylulose-dependent pathway of isoprenoid precursor biosynthesis (2004), J. Biol. Chem., 279, 52753-52761.
[Kemp 2003] Kemp, L.E.; Bond, C.S.; Hunter, W.N. Structure of a tetragonal crystal form of Escherichia coli 2-C-methyl-D-erythritol 4-phosphate cytidylyltransferase (2003), Acta Crystallogr. Sect. D, 59, 607-610.
[Bernal 2005] Bernal, C.; Palacin, C.; Boronat, A.; Imperial, S. A colorimetric assay for the determination of 4-diphosphocytidyl-2-C-methyl-D-erythritol 4-phosphate synthase activity (2005), Anal. Biochem., 337, 55-61.
[Richard 2004] Richard, S.B.; Lillo, A.M.; Tetzlaff, C.N.; Bowman, M.E.; Noel, J.P.; Cane, D.E. Kinetic analysis of Escherichia coli 2-C-methyl-D-erythritol-4-phosphate cytidyltransferase, wild type and mutants, reveals roles of active site amino acids (2004), Biochemistry, 43, 12189-12197.
[Zhao 2003] Zhao, X.; Miller, J.R.; Jiang, Y.; Marletta, M.A.; Cronan, J.E. Assembly of the covalent linkage between lipoic acid and its cognate enzymes (2003), Chem. Biol., 10, 1293-1302.
[Illarionova 2006] Illarionova, V.; Kaiser, J.; Ostrozhenkova, E.; Bacher, A.; Fischer, M.; Eisenreich, W.; Rohdich, F. Nonmevalonate terpene biosynthesis enzymes as antiinfective drug targets: substrate synthesis and high-throughput screening methods (2006), J. Org. Chem., 71, 8824-8834.
[Imlay 2016] Imlay, L.; Armstrong, C.; Masters, M.; Li, T.; Price, K.; Edwards, R.; Mann, K.; Li, L.; Stallings, C.; Berry, N.; O'Neill, P.; Odom, A. Plasmodium IspD (2-C-methyl-D-erythritol 4-phosphate cytidyltransferase), an essential and druggable antimalarial target (2016), ACS Infect. Dis., 1, 157-167 .
[Ghavami 2018] Ghavami, M.; Merino, E.F.; Yao, Z.K.; Elahi, R.; Simpson, M.E.; Fernandez-Murga, M.L.; Butler, J.H.; Casasanta, M.A.; Krai, P.M.; Totrov, M.M.; Slade, D.J.; Carlier, P.R.; Cassera, M.B. Biological studies and target engagement of the 2-C-methyl-D-erythritol 4-phosphate cytidylyltransferase (IspD)-targeting antimalarial agent (1 R,3 S)-MMV008138 and analogs (2018), ACS Infect. Dis., 4, 549-559 .
[Haymond 2018] Haymond, A.; Dowdy, T.; Johny, C.; Johnson, C.; Ball, H.; Dailey, A.; Schweibenz, B.; Villarroel, K.; Young, R.; Mantooth, C.J.; Patel, T.; Bases, J.; Dowd, C.S.; Couch, R.D. A high-throughput screening campaign to identify inhibitors of DXP reductoisomerase (IspC) and MEP cytidylyltransferase (IspD) (2018), Anal. Biochem., 542, 63-75 .
[Chellapandi 2019] Chellapandi, P.; Prathiviraj, R.; Prisilla, A. Deciphering structure, function and mechanism of Plasmodium IspD homologs from their evolutionary imprints (2019), J. Comput. Aided Mol. Des., 33, 419-436 .
[Jin 2016] Jin, Y.; Liu, Z.; Li, Y.; Liu, W.; Tao, Y.; Wang, G. A structural and functional study on the 2-C-methyl-D-erythritol-4-phosphate cytidyltransferase (IspD) from Bacillus subtilis (2016), Sci. Rep., 6, 36379 .